Type: chemical
Organism: Homo sapiens

Targets:
[this chemical] down-regulates the activity of DRD2 by chemical inhibition. PMID 8301582
[this chemical] down-regulates the activity of DRD3 by chemical inhibition. PMID 8301582

Regulator: (S)-(-)-sulpiride
Identifier: CHEBI:64119